HPV16 binds to heparin sulfate proteoglycans (HSPGs) on either the epithelial cell surface or the basement membrane or through laminin-332 on the ECM
The Evolving Field of Human Papillomavirus Receptor Research: a Review of Binding and Entry. Adam B. Raff, et al. J Virol. 2013 Jun;87(11):6062-6072. PMC3648114, Fig 1

HPV16 binds to heparin sulfate proteoglycans (HSPGs) on either the epithelial cell surface or the basement membrane or through laminin-332 on the ECM. Epidermal growth factor receptor (EGFR) and/or keratinocyte growth factor receptor (KGFR) may also become activated at this time through HSPG/growth factor HPV16 complexes and may initiate intracellular signaling cascades that include the activation of the phosphoinositide 3-kinase (PI3K) pathway. After binding to HSPGs, the virion undergoes a conformational change that is facilitated by cyclophilin B (CyPB), which exposes more amino acids of the N terminus of L2. Subsequently, HPV16 binds to α6 integrin, which initiates a second intracellular signaling cascade. After undergoing conformational changes and signaling, the HPV16 capsid binds to A2t. Upon HPV binding to the A2t, clathrin-, caveolin-, lipid raft-, flotillin-, cholesterol-, and dynamin-independent endocytosis of HPV16 is triggered. HPV16-induced PI3K activation may then be involved in vesicle closure and actin scission. Tetraspanins are hypothesized to be involved in forming an enriched membrane domain that stabilizes connections between HPV16-associated molecules. Therefore, as opposed to a sequential handoff of the virion from one receptor to another, we hypothesize that a receptor complex coalesces and includes HSPGs, CyPB, α6 integrin, tetraspanins, EGFR, and A2t.
